MNXR130714: urocortisone:NAD+ oxidoreductase (B-specific)

Reaction: NADH + 4,5beta-dihydrocortisone + H(+) = Urocortisone + NAD(+)
Mass and charge balanced.
Compounds:
- NADH (MNXM10; chebi:57945), C21H27N7O14P2, charge -2, SMILES NC(=O)C1=CN([C@@H]2O[C@H](COP(=O)([O-])OP(=O)([O-])OC[C@H]3O[C@@H](N4C=NC5=C4N=CN=C5N)[C@H](O)[C@@H]3O)[C@@H](O)[C@H]2O)C=CC1
- 4,5beta-dihydrocortisone (MNXM1108060; chebi:18093), C21H30O5, charge 0, SMILES C[C@]12CCC(=O)C[C@H]1CC[C@@H]1[C@@H]2C(=O)C[C@@]2(C)[C@H]1CC[C@]2(O)C(=O)CO
- H(+) (MNXM1; mnx:PROTON), H, charge 1, SMILES [H+]
- Urocortisone (MNXM735695; chebi:9901), C21H32O5, charge 0, SMILES C[C@]12CC[C@@H](O)C[C@H]1CC[C@@H]1[C@@H]2C(=O)C[C@@]2(C)[C@H]1CC[C@]2(O)C(=O)CO
- NAD(+) (MNXM8; chebi:57540), C21H26N7O14P2, charge -1, SMILES NC(=O)C1=CC=C[N+]([C@@H]2O[C@H](COP(=O)([O-])OP(=O)([O-])OC[C@H]3O[C@@H](N4C=NC5=C4N=CN=C5N)[C@H](O)[C@@H]3O)[C@@H](O)[C@H]2O)=C1
EC numbers: 1.1.1.213 (3alpha-hydroxysteroid dehydrogenase (Re-specific)); 1.1.1.50 (3alpha-hydroxysteroid 3-dehydrogenase (Si-specific))

The same reaction in each source database:
- KEGG R04829 (urocortisone:NAD+ oxidoreductase (B-specific)): Tetrahydrocortisone + NAD+ <=> 17alpha,21-Dihydroxy-5beta-pregnane-3,11,20-trione + NADH + H+
- SABIO-RK 11522: NADH + H+ + 17alpha,21-Dihydroxy-5beta-pregnane-3,11,20-trione = NAD+ + Tetrahydrocortisone
- SABIO-RK 11695: NADH + H+ + Dihydrocortisone = NAD+ + Tetrahydrocortisone
- ModelSEED rxn03299 (Urocortisone:NAD+ oxidoreductase (B-specific); R04829): NAD + Urocortisone = NADH + H+ + 4,5beta-Dihydrocortisone
